Organism: Escherichia coli O6:K15:H31 (strain 536 / UPEC)

Sub-pathway: 5-aminolevulinate from L-glutamyl-tRNA(Glu)
Step 1 of 2: Glutamyl-tRNA reductase, gene hemA (ECP_1258), UniProt Q0TIG0, EC 1.2.1.70
  (S)-4-amino-5-oxopentanoate + tRNA(Glu) + NADP(+) = L-glutamyl-tRNA(Glu) + NADPH + H(+) [RHEA:12344]
  Evidence for the pathway: by sequence model
Step 2 of 2: Glutamate-1-semialdehyde 2,1-aminomutase, gene hemL (ECP_0164), UniProt Q0TLH7, EC 5.4.3.8
  (S)-4-amino-5-oxopentanoate = 5-aminolevulinate [RHEA:14265]
  Cofactors: pyridoxal 5'-phosphate
  Location: Cytoplasm
  Evidence for the pathway: by sequence model

Sub-pathway: coproporphyrinogen-III from 5-aminolevulinate
Step 4 of 4: Uroporphyrinogen decarboxylase, gene hemE (ECP_4210), UniProt Q0TA68, EC 4.1.1.37
  uroporphyrinogen III + 4 H(+) = coproporphyrinogen III + 4 CO2 [RHEA:19865]
  Location: Cytoplasm
  Evidence for the pathway: by sequence model

Sub-pathway: protoporphyrinogen-IX from coproporphyrinogen-III (O2 route)
Step 1 of 1: Oxygen-dependent coproporphyrinogen-III oxidase, gene hemF (ECP_2457), UniProt Q0TF33, EC 1.3.3.3
  coproporphyrinogen III + O2 + 2 H(+) = protoporphyrinogen IX + 2 CO2 + 2 H2O [RHEA:18257]
  Cofactors: Mn(2+)
  Location: Cytoplasm
  Function: Involved in the heme biosynthesis. Catalyzes the aerobic oxidative decarboxylation of propionate groups of rings A and B of coproporphyrinogen-III to yield the vinyl groups in protoporphyrinogen-IX.
  Evidence for the pathway: by sequence model

Pathway: protoporphyrin-IX biosynthesis (porphyrin-containing compound metabolism) in Escherichia coli O6:K15:H31 (strain 536 / UPEC).
